A drug

[Properties]
Formula: C16H13Cl2NO4
Exact mass: 353.0222
Mol weight: 354.18

[Efficacy]
Anti-inflammatory, COX inhibitor

[Targets]
PTGS2 (COX2)
PTGS1 (COX1)
PTGES

[Pathways of the targets]
Arachidonic acid metabolism (hsa00590)

[Class]
Anti-inflammatory
DG01504  Nonsteroidal anti-inflammatory drug (NSAID)
DG01906  Anti-inflammatory drug, acetic acid derivatives
DG01898  Anti-inflammatory drug, phenylacetic acid derivative

Name of this drug: Aceclofenac (JAN/INN)
KEGG drug D01545

[Classification]
Anatomical Therapeutic Chemical (ATC) classification > M MUSCULO-SKELETAL SYSTEM > M01 ANTIINFLAMMATORY AND ANTIRHEUMATIC PRODUCTS > M01A ANTIINFLAMMATORY AND ANTIRHEUMATIC PRODUCTS, NON-STEROIDS > M01AB Acetic acid derivatives and related substances > M01AB16 Aceclofenac
Anatomical Therapeutic Chemical (ATC) classification > M MUSCULO-SKELETAL SYSTEM > M02 TOPICAL PRODUCTS FOR JOINT AND MUSCULAR PAIN > M02A TOPICAL PRODUCTS FOR JOINT AND MUSCULAR PAIN > M02AA Antiinflammatory preparations, non-steroids for topical use > M02AA25 Aceclofenac
Drug groups > Anti-inflammatory > DG01504  Nonsteroidal anti-inflammatory drug (NSAID) > DG01906  Anti-inflammatory drug, acetic acid derivatives > DG01898  Anti-inflammatory drug, phenylacetic acid derivative
Target-based classification of drugs > Enzymes > Oxidoreductases (EC1) > Prostaglandin synthase > PTGS1 (COX1)
Target-based classification of drugs > Enzymes > Oxidoreductases (EC1) > Prostaglandin synthase > PTGS2 (COX2)
Target-based classification of drugs > Enzymes > Isomerases (EC5) > Prostaglandin-E synthase > PTGES

[Comment]
ATC code: M01AB16 M02AA25

[Cross-references]
CAS: 89796-99-6
PubChem: 7848608
LigandBox: D01545
NIKKAJI: J22.763C
